conserved hypothetical protein (PA4627); also called yjjT

Organism: Pseudomonas aeruginosa PAO1
Location: Cytoplasmic
General function: methylation, rRNA processing
Specific function: methyltransferase activity, rRNA methyltransferase activity, nucleic acid binding, rRNA (guanine-N2-)-methyltransferase activity

Gene Ontology
Function: methyltransferase activity; rRNA methyltransferase activity; nucleic acid binding; rRNA (guanine-N2-)-methyltransferase activity
Process: methylation; rRNA processing